Automatic matches of the figure's words to Homo sapiens gene names (unchecked): CNN2, TPM1, S100P, ALDH18A1, AK1, DPP4, LILRB3, STAT1, SMC2, DAP, FLNB, SMC4
Automatic matches of the figure's words to Mus musculus gene names (unchecked): Cnn2, Tpm1, Aldh18a1, Ak1, Dpp4, Stat1, Smc2, Dap, Flnb, Smc4

Caption: Summary of Ingenuity Pathway Analysis (IPA). The dataset representing the 32 genes with significantly altered expression upon NBPF1 induction in DLD1Tr21 cells was imported into the IPA tool. (A) The top two networks obtained from the IPA analysis and their scores. (B) Network presentation of the most highly rated network. Solid lines represent a direct interaction between two gene products and dotted lines represent indirect interactions. Red symbols indicate input molecules that are downregulated upon NBPF1 expression, and green symbols represent input molecules that are upregulated upon NBPF1 expression
Paper: NBPF1, a tumor suppressor candidate in neuroblastoma, exerts growth inhibitory effects by inducing a G1 cell cycle arrest. Vanessa Andries, et al. BMC Cancer. 2015;15:391. PMC4440459, F16
Pathway figure: Summary of Ingenuity Pathway Analysis (IPA)
